Beware of Misdelivery: Multifaceted Role of Retromer Transport in Neurodegenerative Diseases
Beware of Misdelivery: Multifaceted Role of Retromer Transport in Neurodegenerative Diseases. Shun Yoshida, et al. Front Aging Neurosci. 2022;14:897688. PMC9120357, F3

Retromer-mediated pathogenic pathway in PD. In physiological states (left panel), the retromer participates in the activation and CI-MPR-mediated sorting of CTSD, a major lysosomal hydrolase for α-syn degradation. The clearance of neurotoxic α-syn species largely depends on the autophagy-lysosomal pathway, especially macroautophagy and CMA. Retromer modulates the retrograde transport of LAMP2A, a receptor for CMA, from endosomes to the TGN, thereby preventing its degradation in lysosomes. In addition, retromer regulates the surface recycling of GluA1, D1R and DAT and thus influences synaptic function. Furthermore, retromer might participate in the autophagic machinery and mitochondrial dynamics, which are key processes in the maintenance of neuronal homeostasis. In the PD brain (right panel), retromer function is disturbed by aging, environmental toxin exposure, or genetic alterations. The familial PD-linked mutant VPS35 disrupts the molecular interaction between VPS35 and the WASH complex, which hampers retromer-mediated cargo sorting to the TGN. The perturbation of endosome-TGN trafficking hampers CTSD trafficking, thereby leading to abnormal α-syn accumulation in lysosomes. Likewise, retromer failure impairs the endosome-to-TGN retrieval of LAMP2A and accelerates its degradation in lysosomes, which compromises the CMA-mediated degradation of cytotoxic α-syn. Moreover, mutant VPS35 causes autophagic failure, which is partly explained by the mislocalization of autophagy protein ATG9A. Additionally, retromer failure increases the expression level of GluA1 and D1R on the plasma membrane, and thus induces synaptic dysfunction. In addition, mutant VPS35 has detrimental effects on mitochondrial fission-fusion dynamics and PINK1-PARKIN-mediated mitophagy, which results in mitochondrial dysfunction and fragmentation. The PD-linked DNAJC13 mutation influences on the trafficking of multiple cargoes possibly due to the alteration of the membrane dynamics via retromer-related WASH complex and SNX1. CI-MPR, cation-independent mannose-6-phosphate receptor; CTSD, cathepsin D; CMA, chaperone-mediated autophagy; LAMP2A, lysosomal-associated membrane protein 2A; TGN, trans-Golgi network; D1R, dopamine D1 receptor; DAT, dopamine transporter; PD, Parkinson’s disease; VPS, vacuolar protein sorting; WASH, Wiskott-Aldrich Syndrome protein and scar homolog; ATG, autophagy-related; PINK1, PTEN-induced putative kinase 1; SNX sorting nexin; DNAJC13, DnaJ heat shock protein family (Hsp40) member C13.

Possible Homo sapiens genes, matched automatically to the figure's text: CTSD, DNAJC13, PINK1, MFN2, VPS35
